Pathway figure: Exon 3 mutations of CTNNB1 drive tumorigenesis: a review
Paper: Exon 3 mutations of CTNNB1 drive tumorigenesis: a review. Chao Gao, et al. Oncotarget. 2018 Jan 12;9(4):5492-5508. PMC5797067, F4

Caption: The Wnt/β-catenin signaling pathway can induce the Warburg effect and then promote cancer cell survival. Cancer cells prefer to use the Warburg effect to satisfy their energy demands regardless of the presence or absence of oxygen.
